Ortholog: toxin coregulated pilus biosynthesis protein H
KEGG ortholog K10919
Symbol: tcpH

[Pathways]
- Biofilm formation - Vibrio cholerae (map05111)

[Modules]
- Vibrio cholerae pathogenicity signature, toxin coregulated pilus (M00852)

[Functional classification]
- KEGG Orthology (KO) > Brite Hierarchies > Protein families: signaling and cellular processes > Secretion system
- Secretion system > Type II secretion system > Toxin co-regulated pilus biosynthesis protein

[References]
- Ogierman MA et al. Comparison of the promoter proximal regions of the toxin-co-regulated tcp gene cluster in classical and El Tor strains of Vibrio cholerae O1. Gene 170:9-16 (1996) PMID:8621096
